Causal activity model. Organism: Saccharomyces cerevisiae S288C.

1. lipid binding, enabled by ATG44 [PMID 37192628]
   occurs in: mitochondrial intermembrane space [PMID 37192628]
   part of: mitochondrial fission (part of mitophagy) [PMID 37192628]

Gene products: ATG44

Model: Mitochondrial intermembrane space protein mitofissin drives mitochondrial fission required for mitophagy